SynGO synapse annotation of Grin1
Organism: Rattus norvegicus
Type: Gene Ontology causal activity model
Rationale: Localisation of NMDR subunits with immunogold EM. 8/9/2017 Pim - Fig.4 show pre and postsynaptic localization in mossy fiber synapses. - Based on the known transmembrane topology of the protein, the "integral component of ... membrane" term was chosen.. Experimental description: For postembedding immunogold cytochemistry, three adult male Wistar rats (150-250g, Scanbur, Sollentuna, Sweden) were deeply anesthetized with pentobarbital and fixed by transcardiac perfusion, with a mixture of 0.1% glutaraldehyde and 4% paraformaldehyde in phosphate buffer (pH 7.4; 50 mL/ min for 20 min), after a brief flush of 5% dextran (MW 70,000) in the same buffer.

Annotated activities:
1. activity of Grin1 [electron microscopy, immunodetection assay: PMID 23159309]
   occurs in: postsynaptic density membrane (part of hippocampal mossy fiber to CA3 synapse) [PMID 23159309]

Gene products: Grin1